EC 1.11.1.16, versatile peroxidase (SABIO-RK enzyme)
Other names: reactive-black-5:hydrogen-peroxide oxidoreductase; VP; hybrid peroxidase; polyvalent peroxidase
Class: Oxidoreductases > Acting on a peroxide as acceptor (peroxidases) > Peroxidase

Reactions measured:
- 2 H2O + 2 Mn3+ <-> 2 H+ + 2 Mn2+ + H2O2
- H2O2 + Veratryl alcohol <-> 2 H2O + Veratraldehyde
- H2O2 + Methoxyhydroquinone <-> 2 H2O + Oxidized donor
- H2O2 + 2,6-Dimethoxyphenol <-> 2 H2O + Oxidized donor
- H2O2 + 1,4-Dimethoxybenzene <-> Unknown + 2 H2O + 1,4-Benzoquinone
- H2O2 + Reactive black 5 <-> 2 H2O + Oxidized reactive black 5
- H2O2 + Catechol <-> 2 H2O + 1,2-Benzoquinone
- H2O2 + Hydroquinone <-> 2 H2O + 1,4-Benzoquinone
- H2O2 + Methoxyhydroquinone <-> 2 H2O + Methoxy-1,4-benzoquinone
- H2O2 + 2,6-Dimethoxyhydroquinone <-> 2 H2O + 2,6-Dimethoxybenzoquinone
- H2O2 + Methylhydroquinone <-> 2 H2O + Methyl-1,4-benzoquinone
- H2O2 + 4-Hydroxyaniline <-> 2 H2O + 4-Amino-2,5-cyclohexadien-1-one
- H2O2 + Guaiacol <-> 2 H2O + Tetraguaiacol
- H2O2 + 4-Methoxyphenol <-> 2 H2O + 4-Methoxy-2,4-cyclohexadien-1-one
- H2O2 + Ferulate <-> 2 H2O + Oxidized donor
- H2O2 + alpha-Naphthol <-> 2 H2O + 1(2H)-Naphthalenone
- H2O2 + 2,2'-Azino-bis(3-ethylbenzthiazoline-6-sulfonic acid) <-> 2 H2O + Oxidized 2,2'-azino-bis(3-ethylbenzthiazoline-6-sulfonic acid)
- H2O2 + Reactive violet 5 <-> 2 H2O + Oxidized reactive violet 5
- H2O2 + Reactive blue 38 <-> 2 H2O + Oxidized reactive blue 38
- H2O2 + 2,6-Dimethylhydroquinone <-> 2 H2O + 2,6-Dimethoxybenzoquinone
- H2O2 + 2 2,6-Dimethoxyphenol <-> 2 H2O + Cerulignone